RRM2 (ribonucleotide reductase M2)
Signalling relations curated in SPIKE. Organism: Homo sapiens.

Member of: RRM (complex)
Upstream: APC/C-FZR1 inhibits (-) RRM2 by ubiquitination [Chabes 2003, PMID 12655059]
Upstream: CDK1 activates (+) RRM2 by phosphorylation [Chan 1999, PMID 9990288]
Interacts with: CDH1 (IP) [PMID 12655059]; TP53 (IP) [PMID 12615712, 16713569]; RRM1 (IP) [PMID 11781084, 16189514]